SSN3 regulon
Saccharomyces cerevisiae S288c, YEASTRACT+

Systematic name: YPL042C
Product: cyclin-dependent serine/threonine protein kinase SSN3
Targets: 90 genes: 0 with DNA binding evidence, 90 with expression evidence, 0 with both
Sign: positive means that the factor raises the gene's expression

Microarray analysis - WT vs TF Deletion (indirect evidence; Reimand 2010, PMID 20385592). Strain BY4741; S288C; R1158. Condition: Standard YPD conditions Dataset ewxtracted from The Longhorn Array Database (LAD). Transcription factor gene deletion. Genes negatively regulated (42):
SHE3, RIB5, HMLALPHA2, HIS4, AGP1, BUD3, YCR006C, DFP3, CTR86, RDS1, APC11, FAL1, CAB5, RAD34, YPQ2, HOM3, ARG56, YFL012W, MET10, BRR6, RIM8, ALK1, YGR265W, ARG4, PCL5,
BNR1, VHR1, HXT9, ACO2, PXP2, SPO14, YLR169W, SIR3, FMP27, ARG7, ATG34, ARG1, SPR2, ATH1, FMT1, REB1, YFL013W-A

Microarray analysis - WT vs TF Deletion (indirect evidence; Reimand 2010, PMID 20385592). Strain BY4741; S288C; R1158. Condition: Standard YPD conditions Dataset ewxtracted from The Longhorn Array Database (LAD). Transcription factor gene deletion. Genes positively regulated (48):
CHA1, GRX3, MRP1, TPA1, UBC6, MYG1, EMC4, YGR137W, GOS1, COX6, CYC1, MCR1, CWP2, CWP1, ATP7, CAP1, ICT1, YLR101C, BNA5, SEN1, ERO1, ERG13, YMR027W, MOT3, TIF34,
SCS7, GSR1, YMR304C-A, MRPS18, TOS6, MSB3, PCL1, CYB5, MIC27, COX5A, MRPL50, ARC35, AGA1, TIR4, CYT1, FSH3, MUM3, FAA1, YOR342C, YPL245W, MRX11, SWI1, AIM2
